Histidine decarboxylase (gene HDC, UniProt Q5EA83, BMDBP00561)

Organism: Bos taurus
Type: enzyme
EC: 4.1.1.22
General function: Amino acid transport and metabolism
Specific function: Catalyzes the biosynthesis of histamine from histidine.

Reactions
L-Histidine => Histamine + Carbon dioxide

Pathways
Amine and polyamine biosynthesis; Histamine biosynthesis; Histamine from L-histidine: step 1/1; Histidine Metabolism (SMP0087219)

Associated metabolites
L-Histidine; Histamine; Pyridoxal 5'-phosphate